Reaction: (7Z,10Z,13Z,16Z)-docosatetraenoate (MNXM1108185) [side 1] = (7Z,10Z,13Z,16Z)-docosatetraenoate (MNXM1108185) [side 2]
Mass and charge balanced. Transport between compartments.

The same reaction in each source database:
- BiGG: Adrenic acid [cytosol] = Adrenic acid [extracellular]
- BiGG: Adrenic acid [model boundary] = Adrenic acid [extracellular]

Names: Fatty acid transport via diffusion; Adrenic acid exchange

Source identifiers: BiGG ADRNt, BiGG EX_adrn_e
MetaNetX MNXR95490
